Organism: Burkholderia orbicola (strain AU 1054)

Sub-pathway: AMP from ADP
Step 1 of 1: Adenylate kinase, gene adk (Bcen_1936), UniProt Q1BU66, EC 2.7.4.3
  AMP + ATP = 2 ADP [RHEA:12973]
  Location: Cytoplasm
  Evidence for the pathway: by sequence model

Sub-pathway: AMP from adenine
Step 1 of 1: Adenine phosphoribosyltransferase, gene apt (Bcen_2170), UniProt Q1BTI4, EC 2.4.2.7
  AMP + diphosphate = 5-phospho-alpha-D-ribose 1-diphosphate + adenine [RHEA:16609]
  Location: Cytoplasm
  Function: Catalyzes a salvage reaction resulting in the formation of AMP, that is energically less costly than de novo synthesis.
  Evidence for the pathway: by sequence model

Pathway: AMP biosynthesis via salvage pathway (purine metabolism) in Burkholderia orbicola (strain AU 1054).
